Curated chemical-gene interactions, Comparative Toxicogenomics Database
Organism: Mus musculus

The compound results in decreased expression of mRNA:
- Itgb1, Rpsa (PMID 11172735)
- Ptges, Tbxas1 (PMID 21669866)

The compound results in increased expression of mRNA:
- Egr1 (PMID 11172735)
- Hpgd (PMID 25187657)
- Hpgds (PMID 21669866)

The compound results in increased expression of protein:
- Hpgd (PMID 25187657)

The compound results in increased cleavage of protein:
- Parp1 (PMID 19276161)

Interactions in context:
- the compound results in increased cleavage of and results in increased activity of CASP3 protein (PMID 19276161)
- TXNRD1 protein results in increased metabolism of the compound (PMID 11782468)

Compound: methylselenic acid (MeSH C008493)
